Organisms with evidence: Campylobacter jejuni, Vibrio cholerae, Helicobacter pylori 26695, Klebsiella pneumoniae, Bacillus subtilis, Escherichia coli str. K-12 substr. MG1655, Escherichia coli ATCC 25922
Source: MetaCyc

Reaction steps:
1. S-methyl-5'-thioadenosine + H2O => 5-(methylsulfanyl)-α-D-ribose + adenine (EC 3.2.2.9, 3.2.2.16)
   enzyme: 5'-methylthioadenosine nucleosidase [Campylobacter jejuni], encoded by pfs (Cj0117)
   enzyme: 5'-methylthioadenosine nucleosidase [Vibrio cholerae], encoded by mtnN (VC_2379)
   enzyme: 5'-methylthioadenosine nucleosidase [Helicobacter pylori], encoded by mqnB (HP_0089); inhibited by formycin A (irreversible), tris
   enzyme: MTA nucleosidase, gene not recorded (protein MTA nucleosidase subunit); inhibited by sinefungin, 3-deazaadenine, EHNA, adenine (competitive), (S)-9-(2,3-dihydroxypropyl)-adenine, adenosine 5'-carboxamide, decoyinine
   enzyme: 5'-methylthioadenosine nucleosidase [Klebsiella pneumoniae], encoded by mtnN (Q9R4A1)
   enzyme: 5'-methylthioadenosine nucleosidase [Bacillus subtilis], encoded by mtnN (BSU27270)
   enzyme: 5'-methylthioadenosine nucleosidase [Escherichia coli], encoded by mtn (b0159); inhibited by S-adenosyl-L-homocysteine, 5'-(p-nitrophenyl)thioadenosine (competitive), 5'-n-propylthioadenosine; located in cytosol
   enzyme: 5'-methylthioadenosine nucleosidase [Escherichia coli ATCC 25922], encoded by mtnN (C3TPS2)

Genes (4): pfs, mtnN, mqnB, mtn

This is the pathway S-methyl-5'-thioadenosine degradation IV

Identifier: PWY0-1391
Synonyms: methylthioadenosine degradation IV
Pathway class: S-methyl-5'-thioadenosine Degradation
Linked pathways: S-methyl-5'-thioadenosine -> aminopropylcadaverine biosynthesis -> spermidine biosynthesis I
Expected taxonomic range: Bacteria
